A compound

## Properties
- Formula: C22H16O8
- Exact mass: 408.0845
- Mol weight: 408.36

## Reactions
- S-Adenosyl-L-methionine + Tetracenomycin B3 <=> S-Adenosyl-L-homocysteine + this compound (R06713, EC 2.1.1.-)
- this compound + 2 Oxygen + H2O + 2 NADPH + 2 H+ <=> 8-Demethyltetracenomycin C + 2 NADP+ + 2 H2O (R10954, EC 1.14.13.200)

## Pathways
- Biosynthesis of type II polyketide products (map01057)
- Metabolic pathways (map01100)
- Biosynthesis of secondary metabolites (map01110)

## Modules
- Tetracenomycin C/8-demethyltetracenomycin C biosynthesis, tetracenomycin F2 => tetracenomycin C/8-demethyltetracenomycin C (M00783)

## Classification
- Lipids > PK  Polyketides > PK13 Aromatic polyketides > PK1312 Other aromatic polyketides

Name of this compound: Tetracenomycin B2
KEGG compound C12378
Also called: 8-Demethyltetracenomycin A2

## Cross-references
- PubChem: 582768
- ChEBI: 32199
- NIKKAJI: J1.445.650C
